maxacalcitol
Homo sapiens, Comparative Toxicogenomics Database, MeSH C051883

Maxacalcitol results in decreased expression of protein:
- ACP5 (PMID 8840326)
- PTH (PMID 16189633)

Maxacalcitol results in increased expression of protein:
- CDKN1A, CDKN1B (PMID 16039115)

Maxacalcitol results in decreased expression of:
- ACP5 (PMID 11576942)

Maxacalcitol results in increased expression of mRNA:
- CYP24A1 (PMID 7530193)

Maxacalcitol results in decreased secretion of protein:
- PTH (PMID 11576942)

Maxacalcitol results in decreased phosphorylation of protein:
- RB1 (PMID 16039115)

Interactions in context:
- maxacalcitol affects the reaction [Calcitriol binds to VDR protein] (PMID 7530193)

Effects on cell and tissue processes:
- maxacalcitol results in decreased cell population proliferation, in Prostate, Cell Line, Tumor (PMID 7530193)
